Caption: Characterization of the 3 biosynthetic gene cluster. A, four overlapping cosmids were identified and sequenced to define the genetic organization of the 3 biosynthetic gene cluster. The cpr25 gene encodes the putative l-Thr:uridine-5′-aldehyde transaldolase that was targeted to identify the genetic locus. B, comparative analysis of the sequenced region of chromosomal DNA from the 2- and 3-producing strains. Highlighted in blue are the minimal ORFs predicted to be essential for 3 biosynthesis, whereas the two ORFs in black, cpr19 and cpr25, are predicted to encode for a non-heme Fe(II)-dependent αKG:UMP dioxygenase and l-Thr:uridine-5′-aldehyde transaldolase, respectively. C, shared biosynthetic pathway leading to the core structure of 2 and 3 and divergence upon amide bond formation.
Paper: The Biosynthesis of Capuramycin-type Antibiotics. Wenlong Cai, et al. J Biol Chem. 2015 May 29;290(22):13710-13724. PMC4447950, F6
Pathway figure: Characterization of the 3 biosynthetic gene cluster
